SynGO synapse annotation of Usp9x
Organism: Mus musculus
Type: Gene Ontology causal activity model
Rationale: Figure 3: Usp9X regulates spine morphology by deubiquitination of Ankyrin-G (ANK3). Figure 6: Absence of Usp9X causes persistent reduction in dendritic spine density and increase of Ankyrin-G (ANK3) ubiquitination and aggregation in mouse cortex.. Experimental description: M&M: "Usp9X conditional knockout mice were generated by crossing Emx1-Cre heterozygous males (Iwasato et al., 2000) with Usp9XloxP/loxP female mice."

Annotated activities:
1. activity of Usp9x [cell fractionation, confocal microscopy, knockout, qualitative western immunoblotting: PMID 31813652]
   part of: regulation of postsynapse assembly (occurs in cerebral cortex) [PMID 31813652]

Gene products: Usp9x